# heat shock protein 90 beta family member 1
Class: protein
Family: Heat shock proteins
Genes: human HSP90B1; mouse Hsp90b1; rat Hsp90b1

Ligands:
Grp94 inhibitor 54 (inhibitor, inhibition, selective; pIC50 8.7; human; PMID 30351001)
compound 18c [PMID: 25901531] (inhibitor, inhibition, selective; pIC50 6.7; human; PMID 25901531)
semapimod (inhibitor, inhibition, selective; pIC50 6.4-6.7; human; PMID 27194788)